Regulated entity: SSBP3
Type: protein
Organism: Homo sapiens
Identifier: Q9BWW4
Protein name: Single-stranded DNA-binding protein 3

Curated causal relations that act on it:
1. LCK (Tyrosine-protein kinase Lck) up-regulates the activity of SSBP3 by phosphorylation at Tyr23 (AREKLALyVYEYLLH), Tyr25 (EKLALYVyEYLLHVG).
  Evidence (PMID 18080319; Homo sapiens, HEK-293 cell): The Src tyrosine kinase inhibitor PP2 blocked the nuclear translocation of Ssdp1. Western blot analysis showed that co-expression of Ssdp1 and Lck in 293T cells induces Ssdp1 phosphorylation. Mutation of the Ssdp1 N terminal tyrosine residues 23 and 25 markedly reduced both the phosphorylation and the nuclear localization of Ssdp1. Lck enhanced the transcriptional activity of Ssdp1 in the context of known components of a LIM-homeodomain (LIM-HD)/cofactor complex.